Pathway: L-arabinose degradation via L-ribulose
Organism: Salmonella paratyphi A (strain ATCC 9150 / SARB42)

Class: Carbohydrate degradation

Sub-pathway: D-xylulose 5-phosphate from L-arabinose (bacterial route)
Step 1 of 3: L-arabinose isomerase, gene araA (SPA0104), UniProt Q5PDF2, EC 5.3.1.4
  beta-L-arabinopyranose = L-ribulose [RHEA:14821]
  Cofactors: Mn(2+)
  Function: Catalyzes the conversion of L-arabinose to L-ribulose.
  Evidence for the pathway: by sequence model
Step 2 of 3: Ribulokinase, gene araB (SPA0105), UniProt Q5PDF1, EC 2.7.1.16
  D-ribulose + ATP = D-ribulose 5-phosphate + ADP + H(+) [RHEA:17601]
  L-ribulose + ATP = L-ribulose 5-phosphate + ADP + H(+) [RHEA:22072]
  Evidence for the pathway: by sequence model
